MAPKAPK5 (Homo sapiens): relations recorded in Comparative Toxicogenomics Database
Pathway Commons computed the links between genes from records about chemicals. Many just mean that two genes share a chemical or a treatment in the cited papers.

MAPKAPK5 is affected by (-)-epigallocatechin 3-gallate [PMID 12534346]; Aflatoxin B2 alpha [PMID 30157460]; CGP 52608 [PMID 28238834]; Copper [PMID 30911355]; KT 5823 [PMID 12534346]; U0126 [PMID 10998351]; benzo[a]pyrene [PMID 27901495]; benzo[a]pyrene diol epoxide I [PMID 19150397]; benzo[e]pyrene [PMID 30157460]; bisphenol A [PMID 32156529, 33670352]; chelator [PMID 30911355]; cinnamaldehyde [PMID 19524605]; cyclosporin A [PMID 20106945]; doxorubicin [PMID 29803840]; genistein [PMID 22228119]; methapyrilene [PMID 30157460]; rottlerin [PMID 10998351]; sunitinib [PMID 31533062]; valproic acid [PMID 17292431, 25979313].
MAPKAPK5 is in a complex with RORA.